L-histidine biosynthesis in Shewanella baltica (strain OS223)

Class: Amino-acid biosynthesis

Sub-pathway: L-histidine from 5-phospho-alpha-D-ribose 1-diphosphate
Step 1 of 9: ATP phosphoribosyltransferase, gene hisG (Sbal223_1933), UniProt B8E9A5, EC 2.4.2.17
  1-(5-phospho-beta-D-ribosyl)-ATP + diphosphate = 5-phospho-alpha-D-ribose 1-diphosphate + ATP [RHEA:18473]
  Cofactors: Mg(2+)
  Regulation: Feedback inhibited by histidine.
  Location: Cytoplasm
  Evidence for the pathway: by sequence model
Step 4 of 9: 1-(5-phosphoribosyl)-5-[(5-phosphoribosylamino)methylideneamino] imidazole-4-carboxamide isomerase, gene hisA (Sbal223_1928), UniProt B8E9A0, EC 5.3.1.16
  1-(5-phospho-beta-D-ribosyl)-5-[(5-phospho-beta-D-ribosylamino)methylideneamino]imidazole-4-carboxamide = 5-[(5-phospho-1-deoxy-D-ribulos-1-ylimino)methylamino]-1-(5-phospho-beta-D-ribosyl)imidazole-4-carboxamide [RHEA:15469]
  Location: Cytoplasm
  Evidence for the pathway: by sequence model
Step 5 of 9: Imidazole glycerol phosphate synthase subunit HisF, gene hisF (Sbal223_1927), UniProt B8E999, EC 4.3.2.10
  5-[(5-phospho-1-deoxy-D-ribulos-1-ylimino)methylamino]-1-(5-phospho-beta-D-ribosyl)imidazole-4-carboxamide + L-glutamine = D-erythro-1-(imidazol-4-yl)glycerol 3-phosphate + 5-amino-1-(5-phospho-beta-D-ribosyl)imidazole-4-carboxamide + L-glutamate + H(+) [RHEA:24793]
  Location: Cytoplasm
  Evidence for the pathway: by sequence model
